Pathway figure: Multifaceted antitumour mechanisms of Astragalus polysaccharides (APS) in liver cancer
Paper: Recent Advances in the Mechanisms and Applications of Astragalus Polysaccharides in Liver Cancer Treatment: An Overview. Wang Wang, et al. Molecules. 2025 Jul;30(13). PMC12250682, F7
Possible Homo sapiens genes, matched automatically to the figure's text: CCND1, BAX, CDH1, CDH2

Caption: Multifaceted antitumour mechanisms of Astragalus polysaccharides (APS) in liver cancer. This figure illustrates the diverse mechanisms through which APS exert antitumour effects in hepatocellular carcinoma (HCC). APS inhibit tumour proliferation by downregulating cyclin D1 and p53 and upregulating p21, leading to cell cycle arrest. They promote apoptosis via mitochondrial pathways, characterised by increased Bax, cytochrome c, and caspase-3 levels and reduced Bcl-2 expression. APS also suppress the epithelial–mesenchymal transition (EMT) and metastasis by upregulating E-cadherin and downregulating mesenchymal markers such as N-cadherin, vimentin, and TGF-β. Immunomodulatory effects include activation of CD8+ T cells and natural killer (NK) cells, increased secretion of IL-2 and IFN-γ, and reduced Treg activity. Furthermore, APS remodel the tumour microenvironment (TME) by repolarising TAMs from the protumour M2 phenotype to the antitumour M1 phenotype and downregulating angiogenic factors such as VEGF and HIF-1α. Together, these mechanisms position APS as promising multifunctional agents for integrative liver cancer therapy
